1-stearoyl-2-palmitoyl-sn-glycerol 3-phosphate (cpd32673) in ModelSEED biochemistry

formula C37H71O8P, charge -2, mass 674.937; SMILES CCCCCCCCCCCCCCCCCC(=O)OC[C@H](COP(=O)([O-])[O-])OC(=O)CCCCCCCCCCCCCCC; InChIKey USQMHZSVXZAKAI-PGUFJCEWSA-L

MetaCyc CPD-17273

Formed in:
- H+ + Palmitoyl-ACP + 1-octadecanoyl-sn-glycerol 3-phosphate <=> ACP + 1-stearoyl-2-palmitoyl-sn-glycerol 3-phosphate (rxn40835)
Consumed in:
- H2O + 1-stearoyl-2-palmitoyl-sn-glycerol 3-phosphate => Phosphate + 1-stearoyl-2-palmitoyl-glycerol (rxn40711, EC 3.1.3.4)